MNXR193412: 3-hydroxyacyl-CoA dehydrogenase

Reaction: NADH (MNXM10) + a long-chain 2-methyl-3-oxoacyl-CoA (MNXM1134479) = a long-chain (3S)-3-hydroxy-2-methylacyl-CoA (MNXM1134482) + NAD(+) (MNXM8)
Not balanced or not checked.
EC numbers: 1.1.1.35 (3-hydroxyacyl-CoA dehydrogenase)

The same reaction in each source database:
- MetaCyc RXN-21784: a long-chain (3S)-3-hydroxy-2-methylacyl-CoA + NAD+ => a long-chain 2-methyl-3-oxoacyl-CoA + NADH + H+
